crotonosine biosynthesis

Organisms with evidence: not recorded in this copy
Source: MetaCyc
The source copy stores no step order; order and directions below are inferred from shared metabolites.

Identifier: PWY-8100
Pathway class: Alkaloid Biosynthesis
Expected taxonomic range: Viridiplantae

Reactions in order:
1. S-adenosyl-L-methionine + (R)-norcoclaurine => S-adenosyl-L-homocysteine + (R)-coclaurine + H+ (EC 2.1.1.128; RXN-5141)
   no enzyme is linked to this step in the database
2. (R)-coclaurine + NADP+ => (4'R)-11'-hydroxy-10'-methoxy-5'-azaspiro[cyclohexane-1,2'-tricyclo[6.3.1.04,12]dodecane]-'(12'),2,5,8',10'-pentaen-4-one + NADPH + 2 H+ (RXN-19231)
   no enzyme is linked to this step in the database
3. (4'R)-11'-hydroxy-10'-methoxy-5'-azaspiro[cyclohexane-1,2'-tricyclo[6.3.1.04,12]dodecane]-'(12'),2,5,8',10'-pentaen-4-one + NAD(P)H + oxygen + H+ => (4'R)-10',11'-dihydroxy-5'-azaspiro[cyclohexane-1,2'-tricyclo[6.3.1.04,12dodecane]-'(12'),2,5,8',10'-pentaen-4-one + NAD(P)+ + formaldehyde + H2O (EC 1.14.13.-; RXN-19233)
   no enzyme is linked to this step in the database
4. S-adenosyl-L-methionine + (4'R)-10',11'-dihydroxy-5'-azaspiro[cyclohexane-1,2'-tricyclo[6.3.1.04,12dodecane]-'(12'),2,5,8',10'-pentaen-4-one => S-adenosyl-L-homocysteine + H+ + crotonosine (EC 2.1.1.-; RXN-19234)
   no enzyme is linked to this step in the database
